Schematic diagram of CB2R mediated signaling
Potential Mechanisms Underlying the Deleterious Effects of Synthetic Cannabinoids Found in Spice/K2 Products. Balapal S. Basavarajappa, et al. Brain Sci. 2019 Jan;9(1):14. PMC6357179, F5

A schematic diagram of CB2R mediated signaling. Δ9-THC and SCBs also bind to CB2R. Similar to CB1R, CB2R is also a 7-transmembrane domain G-protein coupled receptor that is located in the cell membrane. The activation of CB2R is associated with several distinct cellular processes, such as GIRK, adenylate cyclase (AC), cAMP, PKA, ERK, p38 MAPK, and Akt pathways, as well as the pathway for the de novo synthesis of ceramide. Stimulatory effects are represented by (→) symbols and inhibitory effects by (⊥) symbols.

Automatic matches of the figure's words to Homo sapiens gene names (unchecked): PRKAR1B, PRKAR1A, ADCY2, PRKAR2A, PRKACG, ADCY1, ADCY9, ADCY3, ADCY5, AKT3, AKT1, AKT2, PIK3CG, MAPK3, MAPK1, MAPK14, MAPK11, MAPK13, ADCY6, ADCY7, ADCY4, ADCY10, PIK3R4, PIK3CA, PIK3CB, ADCY8, PIK3R3, PRKACA, PRKACB, MAPK12, PIK3R6, PIK3R5, PRKAR2B, PIK3CD
